Transcription factor: cnc (cap-n-collar)
Organism: Drosophila melanogaster
Source: DroID transcription factor to gene interactions

Targets from modENCODE-24-JAN-11 (456):
14-3-3zeta, Aatf, Acbp3, ADD1, adp, ago, AkhR, Aldh-III, alphaTub84B, alt, amrt, AOX3, AP-1mu, AP-2alpha, AP-2mu, Arf1, ArfGAP1, Arglu1, ArgRS-m, Art3, Asx, Atg10, atl, Atx2, Atxn7,
aurA, ave, B4, bero, BI-1, bigmax, blanks, BNIP3, bocks, Bsg, BtbVII, btsz, Bx, capu, casp, Ccm3, ced-6, Cep135, cg, CG10177, CG10208, CG10321, CG10543, CG10576, CG10979,
CG10984, CG11109, CG11151, CG11714, CG11885, CG12056, CG12065, CG12106, CG12159, CG12164, CG12194, CG12268, CG12708, CG12822, CG13029, CG13033, CG13192, CG13344, CG13599, CG13692, CG13887, CG13901, CG1416, CG14210, CG14400,
CG14408, CG14411, CG14968, CG15111, CG15118, CG15233, CG15445, CG1671, CG16935, CG17260, CG17271, CG17375, CG17816, CG1824, CG18749, CG18766, CG18853, CG1910, CG1946, CG2211, CG2865, CG2930, CG30103, CG30108, CG30109,
CG30394, CG3092, CG31038, CG3104, CG31523, CG31676, CG31710, CG32533, CG3281, CG33177, CG3356, CG33722, CG34174, CG34316, CG3434, CG34348, CG3529, CG3558, CG3638, CG3700, CG4036, CG4199, CG42709, CG43367, CG43394,
CG44838, CG4572, CG4619, CG4686, CG4927, CG4972, CG5065, CG5191, CG5281, CG5439, CG5742, CG5793, CG5946, CG5953, CG6136, CG6345, CG6574, CG6908, CG7011, CG7029, CG7655, CG7694, CG7706, CG7881, CG7943,
CG8173, CG8312, CG8613, CG8833, CG8858, CG8929, CG9192, CG9328, CG9360, CG9436, CG9498, CG9636, CG9784, CIAPIN1, Clbn, cnc, CoRest, COX7AL, cpa, Cpsf160, CtBP, CtsB, CtsL1, Cul1, cwo,
Cyp4d2, Cyp4e2, Cyp6a20, Cyp6a8, Cyp6a9, Cyp6d5, Cyt-b5, dac, dbr, DCTN1-p150, Deaf1, dgo, dgt3, dgt4, Dhc64C, DIP1, dl, Dlic, DnaJ-H, Doc2, dom, dome, Dp, DppIII, Drice,
dsb, dysf, e(y)3, E2f2, eas, ebi, eEF1alpha2, eEF1delta, eEF2, Efr, eIF4A, ENGase, Ent2, Exd2, FBgn0003887, FBgn0005630, FBgn0015541, FBgn0036169, FBgn0038639, FBgn0051713, FBgn0261014, Fem-1, Fibp, FMRFa, fray,
Fum3, fzo, Gale, Gdi, glec, Gmer, Graf, grn, gsb, GstD2, GstE6, Gtpx, Hat1, His3.3B, Hmbs, Hmgcr, Hmt-1, Hmu, Hpf1, Hrb27C, hrg, Idh3a, insc, Inx5, Iru,
ITP, Jarid2, Jheh1, Jheh2, Jra, jvl, Kap3, kat80, kay, kdn, Keap1, Klc, kmg, Kpc2, kra, kuk, kuz, l(2)37Bb, Lapsyn, LeuRS-m, Lsm10, MBD-like, Mco4, MCPH1, MED23,
MED8, Membrin, MESK2, MESR4, MFS3, miple2, Mob2, Mocs2B, Mpp6, mrj, mRpL3, mRpL39, mRpS10, mRpS14, mRpS17, mtg, Mtr3, Mvb12, Naa15-16, Nadk1a, nan, Ncc69, nero, Nhe1, Nhe3,
Nop60B, Not1, Npc1a, Npl4, Nsun2, Nt5b, Nt5c, Nubp1, Nubpl, nuf, Nup153, Nup358, nxf4, ogre, okr, olf413, ova, p47, pan, PAN3, Pex14, Pex16, PIG-K, pita, PNKP,
pnt, Pomp, PPP1R15, Prosalpha1, Prosalpha1R, Prosalpha2, Prosalpha3, Prosalpha4, Prosalpha5, Prosalpha6, Prosalpha7, Prosbeta1, Prosbeta2, Prosbeta3, Prosbeta4, Prosbeta5, Prosbeta7, PSMG1, Ptp10D, qtc, RanBP3, raskol, Rbp4, Rcd-1, Rel,
rempA, Reph, Rgl, RhoGAP16F, RhoGAP93B, RhoGEF4, Rint1, Rnb, RpL18A, RpL32, Rpn1, Rpn10, Rpn11, Rpn12, Rpn13, Rpn2, Rpn3, Rpn5, Rpn6, Rpn7, Rpn8, Rpn9, RpS15, RpS15Ab, RpS20,
RpS21, RpS23, Rpt1, Rpt2, Rpt3, Rpt5, Rpt6, Rpt6R, Rrp42, rumi, RYBP, SA2, Sam-S, sav, SCAP, scny, Sec16, SecS, SelR, Sem1, SERCA, SerRS, Sfmbt, shg, shn,
Sirt1, Slbp, Slik, slmb, slv, sm, SNF4Agamma, sni, sNPF, so, Socs16D, Sod1, spirit, spoon, Srx, step, Stip1, Su(H), sut1, sut3, TAF1C-like, Taf8, Tailor, tank, tara,
Thor, Tip60, Tm1, toc, TpnC47D, Trmt6, Trx2, Trxr1, Tsp39D, Tsp86D, Tspo, Txl, tyf, U2af38, Uba1, Ublcp1, Ubqn, Uch, Uch-L5, Uev1A, Ugt36A1, unc, usp, Usp10, Usp12-46,
Usp14, Usp5, vari, Wsck, wun, ZnT63C
